One subsystem of Sco-GEM, a genome-scale metabolic model of Streptomyces coelicolor A3(2): 1 reaction and 1 gene.
The model file names no subsystems; reactions are grouped by the subsystem or pathway that their identifiers have in BiGG, VMH, KEGG or MetaCyc, so a group may be only a fragment of its pathway.

1. CEPHALOSPORIN-C-DEACETYLASE-RXN, EC 3.1.1.41
   cephalosporin-C + H2O -> Acetate + deacetylcephalosporin-C + H+  (cytoplasm)
   Genes: G_SCO7057 [SCO7057]
   Rhea 22596; KEGG R03062; MetaNetX MNXR107922

Subsystem: Penicillin and cephalosporin biosynthesis